Reaction: 1 Acyl sn glycerol octadecanoate (MNXM1091642) + octadecanoate (MNXM236) = 1,2-dioctadecanoylglycerol (MNXM4217) + H2O (WATER)
Not balanced or not checked.
Compounds:
- 1 Acyl sn glycerol octadecanoate (MNXM1091642; biggM:1ag180)
- octadecanoate (MNXM236; chebi:25629), C18H35O2, charge -1, SMILES CCCCCCCCCCCCCCCCCC(=O)[O-]
- 1,2-dioctadecanoylglycerol (MNXM4217; chebi:234601), C39H76O5, charge 0, SMILES CCCCCCCCCCCCCCCCCC(=O)OCC(CO)OC(=O)CCCCCCCCCCCCCCCCC
- H2O (WATER; mnx:WATER), H2O, charge 0, SMILES [H]O[H]

The same reaction in each source database:
- BiGG: H+ + Octadecanoate (n-C18:0) + 1 Acyl sn glycerol  octadecanoate = H2O H2O + 1,2-Diacyl-sn-glycerol (dioctadecanoyl, n-C18:0)

Names: Diacyl sn glycerol lipase extracellular octadecanoate

Source identifiers: BiGG DAGLIPA180ex
MetaNetX MNXR155662
